A KEGG ortholog group

[Pathways]
  Virion - Ebolavirus, Lyssavirus and Morbillivirus (map03265)
  Virion - Adenovirus (map03267)
  Complement and coagulation cascades (map04610)
  Measles (map05162)

[Diseases]
  Atypical hemolytic uremic syndrome (H01434)

[Functional classification]
  KEGG Orthology (KO) > Brite Hierarchies > Protein families: signaling and cellular processes > Exosome
  KEGG Orthology (KO) > Brite Hierarchies > Protein families: signaling and cellular processes > CD molecules
  Exosome > Exosomal proteins > Exosomal proteins of colorectal cancer cells
  CD molecules > Proteins

The ortholog described above: membrane cofactor protein
KEGG ortholog K04007
Symbol: CD46, MCP

[Genes in model organisms]
  Homo sapiens (human): CD46
  Mus musculus (house mouse): Cd46
  Rattus norvegicus (rat): Cd46, Cd46l1

[References]
  Lublin DM et al. Molecular cloning and chromosomal localization of human membrane cofactor protein (MCP). Evidence for inclusion in the multigene family of complement-regulatory proteins. J Exp Med 168:181-94 (1988) PMID:3260937
  Astier A et al. Cutting edge: CD46, a new costimulatory molecule for T cells, that induces p120CBL and LAT phosphorylation. J Immunol 164:6091-5 (2000) doi:10.4049/jimmunol.164.12.6091
